MNXR161911: Phospholipid: diacylglycerol acyltransferase (16:0/20:5(5Z,8Z,11Z,14Z,17Z)/22:6(4Z,7Z,10Z,13Z,16Z,19Z))

Reaction: 1,2-Diacyl-sn-glycerol(16:0/20:5(5Z,8Z,11Z,14Z,17Z)) (MNXM1091517) + Phosphatidylethanolamine(18:1(9Z)/22:6(4Z,7Z,10Z,13Z,16Z,19Z)) (MNXM1093884) = Triacylglycerol (16:0/20:5(5Z,8Z,11Z,14Z,17Z)/22:6(4Z,7Z,10Z,13Z,16Z,19Z)) (MNXM1094185) + 1-Oleoylglycerophosphoethanolamine (Delta 9) (MNXM9584)
Not balanced or not checked.
Compounds:
- 1,2-Diacyl-sn-glycerol(16:0/20:5(5Z,8Z,11Z,14Z,17Z)) (MNXM1091517; biggM:12dgr160205n3)
- Phosphatidylethanolamine(18:1(9Z)/22:6(4Z,7Z,10Z,13Z,16Z,19Z)) (MNXM1093884; biggM:pe1819Z226n3)
- Triacylglycerol (16:0/20:5(5Z,8Z,11Z,14Z,17Z)/22:6(4Z,7Z,10Z,13Z,16Z,19Z)) (MNXM1094185; biggM:tag160205n3226n3)
- 1-Oleoylglycerophosphoethanolamine (Delta 9) (MNXM9584; biggM:peole_hs), C23H46NO7P, charge 0, SMILES CCCCCCCC/C=C/CCCCCCCC(=O)OCC(O)COP(=O)(O)OCCN

The same reaction in each source database:
- BiGG PLDAGAT_PALM_EPA_DHA_PE_13_c (Phospholipid: diacylglycerol acyltransferase (16:0/20:5(5Z,8Z,11Z,14Z,17Z)/22:6(4Z,7Z,10Z,13Z,16Z,19Z))): 1-Acyl-sn-glycero-3-phosphoethanolamine (n-C18:1) + Triacylglycerol (16:0/20:5(5Z,8Z,11Z,14Z,17Z)/22:6(4Z,7Z,10Z,13Z,16Z,19Z)) = 1,2-Diacyl-sn-glycerol(16:0/20:5(5Z,8Z,11Z,14Z,17Z)) + Phosphatidylethanolamine(18:1(9Z)/22:6(4Z,7Z,10Z,13Z,16Z,19Z))
